Pathway: tricarboxylic acid cycle
Organism: Pongo abelii (Sumatran orangutan) (Pongo pygmaeus abelii)

Class: Carbohydrate metabolism

Member: Succinate dehydrogenase [ubiquinone] cytochrome b small subunit, mitochondrial, gene SDHD, UniProt Q5RC29
  Location: Mitochondrion inner membrane; Multi-pass membrane protein
  Function: Membrane-anchoring subunit of succinate dehydrogenase (SDH) that is involved in complex II of the mitochondrial electron transport chain and is responsible for transferring electrons from succinate to ubiquinone (coenzyme Q) (By similarity). SDH also oxidizes malate to the non-canonical enol form of oxaloacetate, enol-oxaloacetate (By similarity). Enol-oxaloacetate, which is a potent inhibitor of the succinate dehydrogenase activity, is further isomerized into keto-oxaloacetate (By similarity).
  Evidence for the pathway: by similarity

Sub-pathway: fumarate from succinate (eukaryal route)
Step 1 of 1: Succinate dehydrogenase [ubiquinone] flavoprotein subunit, mitochondrial, gene SDHA, UniProt Q5R616, EC 1.3.5.1, 1.1.5.-
  a ubiquinone + succinate = a ubiquinol + fumarate [RHEA:13713]
  (R)-malate + a quinone => enol-oxaloacetate + a quinol [RHEA:79827]
  (S)-malate + a quinone => enol-oxaloacetate + a quinol [RHEA:79831]
  Cofactors: FAD
  Regulation: Enol-oxaloacetate inhibits the succinate dehydrogenase activity.
  Location: Mitochondrion inner membrane; Peripheral membrane protein; Matrix side
  Evidence for the pathway: by similarity
